Gpr45 (MGI:MGI:2135882)
Organism: Mus musculus
Type: Gene Ontology causal activity model

Annotated activities:
- Gpr45 has G protein-coupled receptor activity [PMID 11027574]
Other statements:
- Gpr45 (located in membrane) [PMID 11027574]